# T-cell-specific surface glycoprotein CD28 (CD28, UniProt P10747)

Organism: Homo sapiens

## Function
Involved in T-cell activation, the induction of cell proliferation and cytokine production and promotion of T-cell survival.

## Reactions it takes part in
Interleukin-2 receptor subunit alpha (IL2RA) + T-cell-specific surface glycoprotein CD28 => ?